Reaction: Phosphatidylserine (homo sapiens) + H(+) + choline = phosphatidylcholine(1+) + L-serine
Mass and charge balanced.
Compounds:
- Phosphatidylserine (homo sapiens) (MNXM1108034; biggM:ps_hs), C8H11NO10P*2, charge -1, SMILES [*]C(=O)OCC(COP(=O)([O-])OC[C@H](N)C(=O)O)OC([*])=O
- H(+) (MNXM1; mnx:PROTON), H, charge 1, SMILES [H+]
- choline (MNXM90; chebi:15354), C5H14NO, charge 1, SMILES C[N+](C)(C)CCO
- phosphatidylcholine(1+) (MNXM726687; chebi:49183), C10H19NO8P*2, charge 1, SMILES [*]C(=O)OCC(COP(=O)(O)OCC[N+](C)(C)C)OC([*])=O
- L-serine (MNXM737787; chebi:33384), C3H7NO3, charge 0, SMILES [NH3+][C@@H](CO)C(=O)[O-]

The same reaction in each source database:
- BiGG: Choline C5H14NO + Phosphatidylserine (homo sapiens) = L-Serine + Phosphatidylcholine (homo sapiens)

Names: Phosphatidylserine synthase homo sapiens

Source identifiers: BiGG PSSA1_hs
MetaNetX MNXR192022
